L-arginine degradation via AST pathway in Nitrosospira multiformis (strain ATCC 25196 / NCIMB 11849 / C 71)

Class: Amino-acid degradation

Sub-pathway: L-glutamate and succinate from L-arginine
Step 2 of 5: N-succinylarginine dihydrolase, gene astB (Nmul_A1594), UniProt Q2Y8M6, EC 3.5.3.23
  N(2)-succinyl-L-arginine + 2 H2O + 2 H(+) = N(2)-succinyl-L-ornithine + 2 NH4(+) + CO2 [RHEA:19533]
  Evidence for the pathway: by sequence model
